# AIM22, putative lipoate--protein ligase (Saccharomyces cerevisiae S288c)

Lipid-related gene in the LIPID MAPS Proteome Database (LMP007065). Gene ID 853401. UniProt P47051.

Synonyms: LIP3; RRG3
EC Number: 2.7.7.63
Catalytic Activity: ATP + lipoate = diphosphate + lipoyl-AMP.
Catalytic Activity: Lipoyl-AMP + protein = protein N(6)- (lipoyl)lysine + AMP.
Function: Catalyzes both the ATP-dependent activation of exogenously supplied lipoate to lipoyl-AMP and the transfer of the activated lipoyl onto the lipoyl domains of lipoate-dependent enzymes
Function: Catalyzes both the ATP-dependent activation of exogenously supplied lipoate to lipoyl-AMP and the transfer of the activated lipoyl onto the lipoyl domains of lipoate-dependent enzymes. {ECO:0000250}.
Pathway: Protein modification; protein lipoylation via exogenous pathway; protein N(6)-(lipoyl)lysine from lipoate: step 1/2.
Pathway: Protein modification; protein lipoylation via exogenous pathway; protein N(6)-(lipoyl)lysine from lipoate: step 2/2.
Similarity: Belongs to the LplA family
Similarity: Belongs to the LplA family. {ECO:0000305}.
Similarity: Contains 1 BPL/LPL catalytic domain
Similarity: Contains 1 BPL/LPL catalytic domain. {ECO:0000255 PROSITE-ProRule:PRU01067}.
Subunit: Monomer
Subunit: Monomer. {ECO:0000250}.
KEGG pathways: Lipoic acid metabolism; Metabolic pathways
BioCyc pathways: lipoate biosynthesis and incorporation (pyruvate dehydrogenase and oxoglutarate dehydrogenase); lipoate biosynthesis and incorporation (pyruvate dehydrogenase and oxoglutarate dehydrogenase, yeast); superpathway of lipoate biosynthesis and incorporation (PDH, KGDH, GCV); superpathway of lipoate biosynthesis and incorporation (PDH, KGDH, GCV, yeast)
GO function: ATP binding (IEA); lipoate-protein ligase activity (ISA); transferase activity (IEA)
GO process: protein lipoylation (IMP)
GO component: mitochondrion (IDA)
Domains: Biotin/lipoate A/B protein ligase; Lipoyltransferase/lipoate-protein ligase